6-hydroxymelatonin
Oryctolagus cuniculus, Comparative Toxicogenomics Database, MeSH C012365

Interactions in context:
- Mefenamic Acid inhibits the reaction [ST1A8 protein results in increased sulfation of 6-hydroxymelatonin] (PMID 11181495)
